EC 2.3.1.235: tetracenomycin F2 synthase

Class: Transferases (EC 2.-.-.-) > Acyltransferases (EC 2.3.-.-) > Transferring groups other than amino-acyl groups (EC 2.3.1.-)
Reaction catalysed:
- 10 malonyl-CoA + 8 H(+) = tetracenomycin F2 + 10 CO2 + 10 CoA + 2 H2O
Rhea reactions: 10 malonyl-CoA + 8 H(+) = tetracenomycin F2 + 10 CO2 + 10 CoA + 2 H2O (RHEA:21348)
Comments:
- A multi-domain polyketide synthase involved in the synthesis of tetracenomycin in the bacterium Streptomyces glaucescens.
- It involves a ketosynthase complex, an acyl carrier protein, a malonyl CoA:ACP acyltransferase, and a cyclase.
- A malonyl-CoA molecule is initially bound to the acyl carrier protein and decarboxylated to form an acetyl starter unit.
- Additional two-carbon units are added from nine more malonyl-CoA molecules.
Cofactors recorded on its proteins: pantetheine 4'-phosphate (1)
Pathways recorded on its proteins:
- Antibiotic biosynthesis; tetracenomycin C biosynthesis (5)

Swiss-Prot proteins (5 in 1 organisms):
- Streptomyces glaucescens: tcmJ (P16558), tcmK (P16538), tcmL (P16539), tcmM (P12884), tcmN (P16559)
